WDR3: innate immunity interactions
Curated in InnateDB. Organism: Homo sapiens.

EED interacts with WDR3 (physical association). anti bait coimmunoprecipitation, epithelial cell, prostate gland, PMID 24457600; affinity chromatography technology, PMID 24457600